A biochemical reaction

Equation:
9(10)-EpOME + H2O <=> 9,10-DHOME

Compounds:
H2O (C00001, H2O)
9(10)-EpOME (C14825, C18H32O3)
9,10-DHOME (C14828, C18H34O4)

Substrate-product pairs:
9(10)-EpOME / 9,10-DHOME (RC01757)

Pathways:
Linoleic acid metabolism (map00591)

This reaction is 9(10)-EpOME hydrolase.
KEGG reaction R07122

Enzymes:
(EC 3.3.2.-)
